Immune Regulation of Heme Oxygenase-1 in Allergic Airway Inflammation
Immune Regulation of Heme Oxygenase-1 in Allergic Airway Inflammation. Zhenwei Xia, et al. Antioxidants (Basel). 2022 Mar;11(3):465. PMC8944570, F2

Subcellular localization and roles of HO-1. 1. HO-1 locates in endoplasmic reticulum (ER), mitochondria, plasma membrane, and the caveolae. HO-1 is fixed on the membrane by a transmembrane sequence (TMS) and stabilized by cytochrome P450 reductase (CPR) to prevent relocation. It remains full protein structure and enzymatic activity and its function is achieved mainly through enzymatic activity. Its enzymatic products CO, BV, and BR have been shown to have anti-inflammatory, antioxidant, cell cycle regulation properties; 2. HO-1 will be truncated and relocated under pathological conditions or external stimuli which leads to cellular stress. Truncated HO-1 lacks enzyme activity to degrade heme and may act as a chaperone to regulate the activity of signaling pathway proteins or as a transcription factor regulator.
